Candidate Homo sapiens genes, from OCR of the figure and alias matching: FOSL1, FOSL2, JUN, NFKB1, AKT1, JUNB, FOSB, NOS3, JUND, AKT3, MAPK10, AKT2, MAPK8, MAPK9, FOS, MAPK3, MAPK1

Caption: Differences in signaling pathway activation of mechanical ventilation with and without hyperoxia. In previous in vitro and in vivo studies we found ventilation-induced activation of apoptosis signal-regulated kinase 1 (ASK1), nuclear factor-κB-inducing kinase (NIK), c-Jun N-terminal kinase (JNK) and extracellular signal-regulated kinase (ERK) pathways [12,25,32]. In the present study, we found that activation of the serine/threonine kinase/protein kinase B (Akt) and endothelial nitric oxide synthase (eNOS) pathways was also involved in ventilator-induced neutrophil infiltration, cytokine production, and microvascular permeability with and without hyperoxia. MIP-2 = macrophage inflammatory protein-2; NF = nuclear factor.
Paper: Involvement of Akt and endothelial nitric oxide synthase in ventilation-induced neutrophil infiltration: a prospective, controlled animal experiment. Li-Fu Li, et al. Crit Care. 2007;11(4):R89-R89. PMC2206484, F8
Pathway figure: Differences in signaling pathway activation of mechanical ventilation with and without hyperoxia
